Curated chemical-gene interactions, Comparative Toxicogenomics Database
Organism: Homo sapiens

Effects on cell and tissue processes:
- the compound affects cellular calcium ion homeostasis, in Cell Line, Tumor (PMID 25900438)
- [the compound affects glutathione metabolic process] which results in decreased abundance of Glutathione, in Cell Line, Tumor (PMID 25900438)
- the compound results in increased positive regulation of apoptotic process, in Cell Line, Tumor (PMID 25900438)
- the compound affects regulation of mitochondrial membrane potential, in Cell Line, Tumor (PMID 25900438)

Compound: 1-(3,4-methylenedioxybenzyl)piperazine (MeSH C000614532)
